# DPF2 (double PHD fingers 2)

Organism: Homo sapiens
Source: CollecTRI2
Regulator class: transcription cofactor
Content: signed links from curated resources and from text mining of abstracts (ExTRI2); counts in brackets are statements of an increase or a decrease

Activated targets (3):
- CXCL13 (C-X-C motif chemokine ligand 13): ExTRI2; PMID 20460684
- NANOG (Nanog homeobox): ExTRI2; PMID 30609396
- PAX6 (paired box 6): ExTRI2 (3 up, 0 down); PMID 29163067, 31736692

Repressed targets (6):
- IFNB1 (interferon beta 1): ExTRI2; PMID 28404846
- MIR223 (microRNA 223): ExTRI2; PMID 24332853
- ESRRA (estrogen related receptor alpha): ExTRI2 (0 up, 5 down); PMID 20400511, 25713408
- TBX3 (T-box transcription factor 3): ExTRI2 (2 up, 1 down); PMID 30609396
- IFNA1 (interferon alpha 1): ExTRI2; PMID 28404846
- POU5F1 (POU class 5 homeobox 1): ExTRI2 (0 up, 3 down); PMID 26417682, 26958616

Targets with no sign in the literature, given a positive sign by the database's default rules (3):
- TBX6 (T-box transcription factor 6): ExTRI2; PMID 38168763
- NES (nestin): ExTRI2; PMID 38168763
- PTBP1 (polypyrimidine tract binding protein 1): ExTRI2; PMID 29373718
